Pathway figure: Glycolysis/Gluconeogenesis metabolic pathway
Paper: iTRAQ-based quantitative proteomic analysis of embryonic developmental stages in Amur sturgeon, Acipenser schrenckii. Shubo Jin, et al. Sci Rep. 2018;8:6255. PMC5908867, F4

Caption: Glycolysis/Gluconeogenesis metabolic pathway. According to the KEGG analysis of DEPs, Gluconeogenesis was the most enriched pathway in this study. GAPDH and NAD binding were identified as “intersection DEPs”. Kanehisa, M., Furumichi, M., Tanabe, M., Sato, Y., Morishima, K. KEGG: new perspectives on genomes, pathways, diseases and drugs. Nucleic Acids Res. 45, D353–D361 (2017).
